Nek8-Pkd2 complex
Mus musculus, CORUM

Functions: cilium assembly; cilium
Cell line: kidney
Purification: coimmunoprecipitation
Reference: PMID 18235101

Subunits (2):
- Nek8 (NIMA (never in mitosis gene a)-related expressed kinase 8): Serine/threonine-protein kinase Nek8
- Pkd2 (polycystin 2, transient receptor potential cation channel): Polycystin-2
